Syt13: innate immunity interactions
Curated in InnateDB. Organism: Mus musculus.

- Ikzf1 interacts with Syt13 (physical association; Syt13 dna). unspecified method, double-positive, alpha-beta thymocyte, bone marrow cell, PMID 24509509